AT1G14686, putative clathrin assembly protein (Arabidopsis thaliana)

Lipid-related gene in the LIPID MAPS Proteome Database (LMP011176). Gene ID 838032. UniProt Q9LQW4.

Alternate names: putative clathrin assembly protein
Similarity: Contains 1 ENTH (epsin N-terminal homology) domain. {ECO:0000255 PROSITE-ProRule:PRU00243}.
Subcellular Location: Membrane, clathrin-coated pit {ECO:0000250}. Golgi apparatus {ECO:0000250}. Cytoplasmic vesicle, clathrin- coated vesicle {ECO:0000250}. Note=Colocalized with clathrin in the Golgi area. {ECO:0000250}.
GO function: 1-phosphatidylinositol binding (IEA)
GO process: clathrin coat assembly (IEA); endocytosis (IEA)
GO component: Golgi apparatus (IEA); clathrin coat (IEA); coated pit (IEA); cytoplasmic vesicle (IEA)
Domains: AP180 N-terminal homology (ANTH) domain; ENTH_VHS; Epsin-like_N; Phosphoinositide-binding clathrin adaptor, domain 2